Relations of Homo sapiens TMCO2 in Comparative Toxicogenomics Database, through Pathway Commons
Gene-to-gene relations here were derived automatically, often by joining two papers through a shared chemical. They need not mean that one gene acts on the other.

TMCO2 has its expression controlled by PPARA [PMID 19710929].
TMCO2 is affected by aristolochic acid A [PMID 33212167]; benzo[a]pyrene [PMID 27901495]; pirinixic acid [PMID 19710929]; propanal [PMID 26079696].